RHEA:28478: galactarate(in) + H(+)(in) = galactarate(out) + H(+)(out)

Left side:
- galactarate [galactarate(2−)] (inside): CHEBI:16537; formula C6H8O8, charge -2; SMILES O=C([O-])[C@@H](O)[C@H](O)[C@H](O)[C@@H](O)C(=O)[O-]
- H(+) [hydron] (inside): CHEBI:15378; formula H, charge 1; SMILES [H+]
Right side:
- galactarate [galactarate(2−)] (outside): CHEBI:16537; formula C6H8O8, charge -2; SMILES O=C([O-])[C@@H](O)[C@H](O)[C@H](O)[C@@H](O)C(=O)[O-]
- H(+) [hydron] (outside): CHEBI:15378; formula H, charge 1; SMILES [H+]
Reaction SMILES (left to right): O=C([O-])[C@@H](O)[C@H](O)[C@H](O)[C@@H](O)C(=O)[O-].[H+]>>O=C([O-])[C@@H](O)[C@H](O)[C@H](O)[C@@H](O)C(=O)[O-].[H+]
Status: approved, transport across a membrane, chemically balanced.
Cross-references: EcoCyc TRANS-RXN0-203; MetaCyc TRANS-RXN0-203

Enzymes curated in Swiss-Prot (5 proteins, 4 organisms):
- Bacillus subtilis (strain 168): gudP, Probable galactarate/D-glucarate transporter GudP (P42237; curator inference; PMID:12044674)
- Escherichia coli (strain K12): garP, Probable galactarate/D-glucarate transporter GarP (P0AA80; curator inference; PMID:10762278, PMID:9772162); gudP, Probable galactarate/D-glucarate transporter GudP (Q46916; curator inference; PMID:10762278, PMID:9772162)
- Escherichia coli O157:H7: garP, Probable galactarate/D-glucarate transporter GarP (P0AA81; by similarity)
- Pseudomonas putida (Arthrobacter siderocapsulatus): gudP, Probable galactarate/D-glucarate transporter GudP (P42205; by similarity)

Literature: PMID:10762278, PMID:9772162
